Experimental Subsystems (part 1 of 2)

ModelSEED model template for archaea, version 6. Each reaction is followed by the functional roles that bring it into a model.

H2O + PPi => 2 Phosphate + H+ (rxn00001; conditional)
  requires: Inorganic pyrophospatase PpaX OR Manganese-dependent inorganic pyrophosphatase (EC 3.6.1.1) OR Inorganic pyrophosphatase (EC 3.6.1.1) OR Inorganic pyrophosphatase OR Pyrophosphatase PpaX (EC 3.6.1.1)
NADPH + O2 + 2 N-(omega)-Hydroxyarginine => NADP + 5 H+ + 2 Citrulline + 2 NO (rxn00082; conditional)
  requires: Nitric oxide synthase oxygenase (EC 1.-.-.-)
D-glucose-6-phosphate <=> D-fructose-6-phosphate (rxn00558; conditional)
  requires: Glucose-6-phosphate isomerase, archaeal II (EC 5.3.1.9) OR Glucose-6-phosphate isomerase (EC 5.3.1.9) OR Glucose-6-phosphate isomerase, archaeal (EC 5.3.1.9) OR Distant homology with glucose-6-phosphate isomerase, archaeal
ATP + Sedoheptulose7-phosphate => ADP + H+ + Sedoheptulose 1,7-bisphosphate (rxn01343; conditional)
  requires: 6-phosphofructokinase (EC 2.7.1.11)
Succinylbenzoyl-CoA => CoA + 1-4-Dihydroxy-2-naphthoate (rxn02898; conditional)
  requires: Naphthoate synthase (EC 4.1.3.36)
1-4-Dihydroxy-2-naphthoate + Farnesylfarnesylgeraniol => CO2 + PPi + 2-Demethylmenaquinol 8 (rxn08333; conditional)
  requires: 1,4-dihydroxy-2-naphthoate octaprenyltransferase (EC 2.5.1.74) OR 1,4-dihydroxy-2-naphthoate polyprenyltransferase (EC 2.5.1.74)
Fumarate + 2-Demethylmenaquinol 8 <=> Succinate + 2-Demethylmenaquinone 8 (rxn08528; conditional)
  requires: (Succinate dehydrogenase hydrophobic membrane anchor protein AND Succinate dehydrogenase iron-sulfur protein (EC 1.3.99.1) AND Succinate dehydrogenase cytochrome b-556 subunit AND Succinate dehydrogenase cytochrome b558 subunit AND Succinate dehydrogenase flavoprotein subunit (EC 1.3.99.1)) OR (Fumarate reductase subunit C AND Fumarate reductase flavoprotein subunit (EC 1.3.99.1) AND Fumarate reductase subunit D)
4a-Hydroxytetrahydrobiopterin <=> H2O + Dihydrobiopterin (rxn03236; conditional)
  requires: Pterin-4-alpha-carbinolamine dehydratase (EC 4.2.1.96)
NAD + Homoisocitrate <=> NADH + H+ + Oxaloglutarate (rxn03324; conditional)
  requires: Homoisocitrate dehydrogenase (EC 1.1.1.87)
H+ + Oxaloglutarate => CO2 + 2-Oxoadipate (rxn01420; conditional)
  requires: Homoisocitrate dehydrogenase (EC 1.1.1.87)
L-2-Aminoadipate => N2-Acetyl-L-aminoadipate (rxn04656; conditional)
  requires: Lysine biosynthesis protein LysX
ATP + N2-Acetyl-L-aminoadipate => ADP + N2-Acetyl-L-aminoadipyl-delta-phosphate (rxn04657; conditional)
  requires: Acetylaminoadipate kinase (EC 2.7.2.-)
NADPH + H+ + N2-Acetyl-L-aminoadipyl-delta-phosphate => NADP + Phosphate + N2-Acetyl-L-aminoadipate semialdehyde (rxn04658; conditional)
  requires: N-acetyl-gamma-aminoadipyl-phosphate reductase (EC 1.2.1.-)
L-Glutamate + N2-Acetyl-L-aminoadipate semialdehyde <=> 2-Oxoglutarate + N2-Acetyl-L-lysine (rxn04659; conditional)
  requires: N-acetyl-lysine aminotransferase (EC 2.6.1.-)
H2O + N2-Acetyl-L-lysine <=> Acetate + L-Lysine (rxn04660; conditional)
  requires: N-acetyl-lysine deacetylase (EC 3.5.1.-)
L-Lysine [cytosol] + H+ [extracellular] => L-Lysine [extracellular] + H+ [cytosol] (rxn05305; conditional)
  requires: Transporter, LysE family OR Lysine exporter LysO
Isopentenyldiphosphate + Geranylgeranyl diphosphate => PPi + H+ + pendp (rxn05287; conditional)
  requires: Octaprenyl diphosphate synthase (EC 2.5.1.90) OR Solanesyl diphosphate synthase (EC 2.5.1.11) OR Heptaprenyl diphosphate synthase component II (EC 2.5.1.30) OR Heptaprenyl diphosphate synthase component I (EC 2.5.1.30)
Isopentenyldiphosphate + pendp => PPi + H+ + all-trans-Hexaprenyl diphosphate (rxn03892; conditional)
  requires: Octaprenyl diphosphate synthase (EC 2.5.1.90) OR Solanesyl diphosphate synthase (EC 2.5.1.11) OR (Heptaprenyl diphosphate synthase component I (EC 2.5.1.30) AND Heptaprenyl diphosphate synthase component II (EC 2.5.1.30))
Isopentenyldiphosphate + all-trans-Hexaprenyl diphosphate => PPi + H+ + all-trans-Heptaprenyl diphosphate (rxn03891; conditional)
  requires: Octaprenyl diphosphate synthase (EC 2.5.1.90) OR Solanesyl diphosphate synthase (EC 2.5.1.11) OR (Heptaprenyl diphosphate synthase component I (EC 2.5.1.30) AND Heptaprenyl diphosphate synthase component II (EC 2.5.1.30))
NADH + H+ + 2-C-methyl-D-erythritol2-4-cyclodiphosphate => H2O + NAD + 1-Hydroxy-2-methyl-2-butenyl 4-diphosphate (rxn05293; conditional)
  requires: 1-hydroxy-2-methyl-2-(E)-butenyl 4-diphosphate synthase (EC 1.17.7.1)
2-Methylbutyryl-CoA + ACP <=> CoA + H+ + 2-methylbutyryl-ACP (rxn05358; conditional)
Malonyl-acyl-carrierprotein- + 2-methylbutyryl-ACP => CO2 + ACP + 4-methyl-3-oxo-hexanoyl-ACP (rxn05359; conditional)
NADPH + H+ + 4-methyl-3-oxo-hexanoyl-ACP <=> NADP + 4-methyl-3-hydroxy-hexanoyl-ACP (rxn05360; conditional)
  requires: 3-oxoacyl-[acyl-carrier protein] reductase (EC 1.1.1.100)
Malonyl-acyl-carrierprotein- + 4-methyl-hexanoyl-ACP => CO2 + ACP + 6-methyl-3-oxo-octanoyl-ACP (rxn05363; conditional)
NADPH + H+ + 6-methyl-3-oxo-octanoyl-ACP <=> NADP + 6-methyl-3-hydroxy-octanoyl-ACP (rxn05364; conditional)
  requires: 3-oxoacyl-[acyl-carrier protein] reductase (EC 1.1.1.100)
Malonyl-acyl-carrierprotein- + 6-methyl-octanoyl-ACP => CO2 + ACP + 8-methyl-3-oxo-decanoyl-ACP (rxn05367; conditional)
NADPH + H+ + 8-methyl-3-oxo-decanoyl-ACP <=> NADP + 8-methyl-3-hydroxy-decanoyl-ACP (rxn05368; conditional)
  requires: 3-oxoacyl-[acyl-carrier protein] reductase (EC 1.1.1.100)
Malonyl-acyl-carrierprotein- + 8-methyl-decanoyl-ACP => CO2 + ACP + 10-methyl-3-oxo-dodecanoyl-ACP (rxn05371; conditional)
NADPH + H+ + 10-methyl-3-oxo-dodecanoyl-ACP <=> NADP + 10-methyl-3-hydroxy-dodecanoyl-ACP (rxn05372; conditional)
  requires: 3-oxoacyl-[acyl-carrier protein] reductase (EC 1.1.1.100)
Malonyl-acyl-carrierprotein- + 10-methyl-dodecanoyl-ACP => CO2 + ACP + 12-methyl-3-oxo-tetra-decanoyl-ACP (rxn05375; conditional)
NADPH + H+ + 12-methyl-3-oxo-tetra-decanoyl-ACP <=> NADP + 12-methyl-3-hydroxy-tetra-decanoyl-ACP (rxn05376; conditional)
  requires: 3-oxoacyl-[acyl-carrier protein] reductase (EC 1.1.1.100)
Malonyl-acyl-carrierprotein- + 12-methyl-tetra-decanoyl-ACP => CO2 + ACP + 14-methyl-3-oxo-hexa-decanoyl-ACP (rxn05379; conditional)
NADPH + H+ + 14-methyl-3-oxo-hexa-decanoyl-ACP <=> NADP + 14-methyl-3-hydroxy-hexa-decanoyl-ACP (rxn05380; conditional)
  requires: 3-oxoacyl-[acyl-carrier protein] reductase (EC 1.1.1.100)
Isovaleryl-CoA + ACP <=> CoA + H+ + isovaleryl-ACP (rxn05383; conditional)
Malonyl-acyl-carrierprotein- + isovaleryl-ACP => CO2 + ACP + 5-methyl-3-oxo-hexanoyl-ACP (rxn05384; conditional)
NADPH + H+ + 5-methyl-3-oxo-hexanoyl-ACP <=> NADP + 5-methyl-3-hydroxy-hexanoyl-ACP (rxn05385; conditional)
  requires: 3-oxoacyl-[acyl-carrier protein] reductase (EC 1.1.1.100)
Malonyl-acyl-carrierprotein- + 5-methyl-hexanoyl-ACP => CO2 + ACP + 7-methyl-3-oxo-octanoyl-ACP (rxn05388; conditional)
NADPH + H+ + 7-methyl-3-oxo-octanoyl-ACP <=> NADP + 7-methyl-3-hydroxy-octanoyl-ACP (rxn05389; conditional)
  requires: 3-oxoacyl-[acyl-carrier protein] reductase (EC 1.1.1.100)
Malonyl-acyl-carrierprotein- + 7-methyl-octanoyl-ACP => CO2 + ACP + 9-methyl-3-oxo-decanoyl-ACP (rxn05392; conditional)
NADPH + H+ + 9-methyl-3-oxo-decanoyl-ACP <=> NADP + 9-methyl-3-hydroxy-decanoyl-ACP (rxn05393; conditional)
  requires: 3-oxoacyl-[acyl-carrier protein] reductase (EC 1.1.1.100)
Malonyl-acyl-carrierprotein- + 9-methyl-decanoyl-ACP => CO2 + ACP + 11-methyl-3-oxo-dodecanoyl-ACP (rxn05396; conditional)
NADPH + H+ + 11-methyl-3-oxo-dodecanoyl-ACP <=> NADP + 11-methyl-3-hydroxy-dodecanoyl-ACP (rxn05397; conditional)
  requires: 3-oxoacyl-[acyl-carrier protein] reductase (EC 1.1.1.100)
Malonyl-acyl-carrierprotein- + 11-methyl-dodecanoyl-ACP => CO2 + ACP + 13-methyl-3-oxo-tetra-decanoyl-ACP (rxn05400; conditional)
NADPH + H+ + 13-methyl-3-oxo-tetra-decanoyl-ACP <=> NADP + 13-methyl-3-hydroxy-tetra-decanoyl-ACP (rxn05401; conditional)
  requires: 3-oxoacyl-[acyl-carrier protein] reductase (EC 1.1.1.100)
Malonyl-acyl-carrierprotein- + 13-methyl-tetra-decanoyl-ACP => CO2 + ACP + 15-methyl-3-oxo-hexa-decanoyl-ACP (rxn05404; conditional)
NADPH + H+ + 15-methyl-3-oxo-hexa-decanoyl-ACP <=> NADP + 15-methyl-3-hydroxy-hexa-decanoyl-ACP (rxn05405; conditional)
  requires: 3-oxoacyl-[acyl-carrier protein] reductase (EC 1.1.1.100)
Isobutyryl-CoA + ACP <=> CoA + H+ + isobutyryl-ACP (rxn05408; conditional)
Malonyl-acyl-carrierprotein- + isobutyryl-ACP => CO2 + ACP + 4-methyl-3-oxo-pentanoyl-ACP (rxn05409; conditional)
NADPH + H+ + 4-methyl-3-oxo-pentanoyl-ACP <=> NADP + 4-methyl-3-hydroxy-pentanoyl-ACP (rxn05410; conditional)
  requires: 3-oxoacyl-[acyl-carrier protein] reductase (EC 1.1.1.100)
Malonyl-acyl-carrierprotein- + 4-methyl-pentanoyl-ACP => CO2 + ACP + 6-methyl-3-oxo-heptanoyl-ACP (rxn05413; conditional)
NADPH + H+ + 6-methyl-3-oxo-heptanoyl-ACP <=> NADP + 6-methyl-3-hydroxy-heptanoyl-ACP (rxn05414; conditional)
  requires: 3-oxoacyl-[acyl-carrier protein] reductase (EC 1.1.1.100)
Malonyl-acyl-carrierprotein- + 6-methyl-heptanoyl-ACP => CO2 + ACP + 8-methyl-3-oxo-nonanoyl-ACP (rxn05417; conditional)
NADPH + H+ + 8-methyl-3-oxo-nonanoyl-ACP <=> NADP + 8-methyl-3-hydroxy-nonanoyl-ACP (rxn05418; conditional)
  requires: 3-oxoacyl-[acyl-carrier protein] reductase (EC 1.1.1.100)
Malonyl-acyl-carrierprotein- + 8-methyl-nonanoyl-ACP => CO2 + ACP + 10-methyl-3-oxo-undecanoyl-ACP (rxn05421; conditional)
NADPH + H+ + 10-methyl-3-oxo-undecanoyl-ACP <=> NADP + 10-methyl-3-hydroxy-undecanoyl-ACP (rxn05422; conditional)
  requires: 3-oxoacyl-[acyl-carrier protein] reductase (EC 1.1.1.100)
Malonyl-acyl-carrierprotein- + 10-methyl-undecanoyl-ACP => CO2 + ACP + 12-methyl-3-oxo-tridecanoyl-ACP (rxn05425; conditional)
NADPH + H+ + 12-methyl-3-oxo-tridecanoyl-ACP <=> NADP + 12-methyl-3-hydroxy-tridecanoyl-ACP (rxn05426; conditional)
  requires: 3-oxoacyl-[acyl-carrier protein] reductase (EC 1.1.1.100)
Malonyl-acyl-carrierprotein- + 12-methyl-tridecanoyl-ACP => CO2 + ACP + 14-methyl-3-oxo-pentadecanoyl-ACP (rxn05429; conditional)
NADPH + H+ + 14-methyl-3-oxo-pentadecanoyl-ACP <=> NADP + 14-methyl-3-hydroxy-pentadecanoyl-ACP (rxn05430; conditional)
  requires: 3-oxoacyl-[acyl-carrier protein] reductase (EC 1.1.1.100)
CoA + 2 H+ + 12-methyl-tetra-decanoyl-ACP <=> fa4coa + ACP (rxn05451; conditional)
fa4coa + 1-anteisopentadecanoyl-sn-glycerol 3-phosphate => CoA + H+ + 1,2-dianteisopentadecanoyl-sn-glycerol 3-phosphate (rxn10218; conditional)
  requires: 1-acyl-sn-glycerol-3-phosphate acyltransferase (EC 2.3.1.51)
CTP + 1,2-dianteisopentadecanoyl-sn-glycerol 3-phosphate => PPi + H+ + CDP-1,2-dianteisopentadecanoylglycerol (rxn10224; conditional)
  requires: Phosphatidate cytidylyltransferase (EC 2.7.7.41)
L-Serine + CDP-1,2-dianteisopentadecanoylglycerol => CMP + 2 H+ + Dianteisopentadecanoylphosphatidylserine (rxn10230; conditional)
  requires: CDP-diacylglycerol--serine O-phosphatidyltransferase (EC 2.7.8.8)
CoA + 2 H+ + 14-methyl-hexa-decanoyl-ACP <=> fa12coa + ACP (rxn05452; conditional)
fa12coa + 1-anteisoheptadecanoyl-sn-glycerol 3-phosphate => CoA + H+ + 1,2-dianteisoheptadecanoyl-sn-glycerol 3-phosphate (rxn10215; conditional)
  requires: 1-acyl-sn-glycerol-3-phosphate acyltransferase (EC 2.3.1.51)
CTP + 1,2-dianteisoheptadecanoyl-sn-glycerol 3-phosphate => PPi + H+ + CDP-1,2-dianteisoheptadecanoylglycerol (rxn10221; conditional)
  requires: Phosphatidate cytidylyltransferase (EC 2.7.7.41)
L-Serine + CDP-1,2-dianteisoheptadecanoylglycerol => CMP + 2 H+ + Dianteisoheptadecanoylphosphatidylserine (rxn10227; conditional)
  requires: CDP-diacylglycerol--serine O-phosphatidyltransferase (EC 2.7.8.8)
CoA + 2 H+ + 13-methyl-tetra-decanoyl-ACP <=> fa3coa + ACP (rxn05453; conditional)
fa3coa + 1-isopentadecanoyl-sn-glycerol 3-phosphate => CoA + H+ + 1,2-diisopentadecanoyl-sn-glycerol 3-phosphate (rxn10217; conditional)
  requires: 1-acyl-sn-glycerol-3-phosphate acyltransferase (EC 2.3.1.51)
CTP + 1,2-diisopentadecanoyl-sn-glycerol 3-phosphate => PPi + H+ + CDP-1,2-diisopentadecanoylglycerol (rxn10223; conditional)
  requires: Phosphatidate cytidylyltransferase (EC 2.7.7.41)
L-Serine + CDP-1,2-diisopentadecanoylglycerol => CMP + 2 H+ + Diisopentadecanoylphosphatidylserine (rxn10229; conditional)
  requires: CDP-diacylglycerol--serine O-phosphatidyltransferase (EC 2.7.8.8)
CoA + 2 H+ + 15-methyl-hexa-decanoyl-ACP <=> fa11coa + ACP (rxn05454; conditional)
fa11coa + 1-isoheptadecanoyl-sn-glycerol 3-phosphate => CoA + H+ + 1,2-diisoheptadecanoyl-sn-glycerol 3-phosphate (rxn10214; conditional)
  requires: 1-acyl-sn-glycerol-3-phosphate acyltransferase (EC 2.3.1.51)
CTP + 1,2-diisoheptadecanoyl-sn-glycerol 3-phosphate => PPi + H+ + CDP-1,2-diisoheptadecanoylglycerol (rxn10220; conditional)
  requires: Phosphatidate cytidylyltransferase (EC 2.7.7.41)
L-Serine + CDP-1,2-diisoheptadecanoylglycerol => CMP + 2 H+ + Diisoheptadecanoylphosphatidylserine (rxn10226; conditional)
  requires: CDP-diacylglycerol--serine O-phosphatidyltransferase (EC 2.7.8.8)
CoA + 2 H+ + 12-methyl-tridecanoyl-ACP <=> fa1coa + ACP (rxn05455; conditional)
fa1coa + 1-isotetradecanoyl-sn-glycerol 3-phosphate => CoA + H+ + 1,2-diisotetradecanoyl-sn-glycerol 3-phosphate (rxn10216; conditional)
  requires: 1-acyl-sn-glycerol-3-phosphate acyltransferase (EC 2.3.1.51)
CTP + 1,2-diisotetradecanoyl-sn-glycerol 3-phosphate => PPi + H+ + CDP-1,2-diisotetradecanoylglycerol (rxn10222; conditional)
  requires: Phosphatidate cytidylyltransferase (EC 2.7.7.41)
L-Serine + CDP-1,2-diisotetradecanoylglycerol => CMP + 2 H+ + Diisotetradecanoylphosphatidylserine (rxn10228; conditional)
  requires: CDP-diacylglycerol--serine O-phosphatidyltransferase (EC 2.7.8.8)
CoA + 2 H+ + 14-methyl-pentadecanoyl-ACP <=> fa6coa + ACP (rxn05456; conditional)
fa6coa + 1-isohexadecanoyl-sn-glycerol 3-phosphate => CoA + H+ + 1,2-diisohexadecanoyl-sn-glycerol 3-phosphate (rxn10219; conditional)
  requires: 1-acyl-sn-glycerol-3-phosphate acyltransferase (EC 2.3.1.51)
CTP + 1,2-diisohexadecanoyl-sn-glycerol 3-phosphate => PPi + H+ + CDP-1,2-diisohexadecanoylglycerol (rxn10225; conditional)
  requires: Phosphatidate cytidylyltransferase (EC 2.7.7.41)
L-Serine + CDP-1,2-diisohexadecanoylglycerol => CMP + 2 H+ + Diisohexadecanoylphosphatidylserine (rxn10231; conditional)
  requires: CDP-diacylglycerol--serine O-phosphatidyltransferase (EC 2.7.8.8)
CoA + Myristoyl-ACP <=> Myristoyl-CoA + ACP (rxn05457; conditional)
  requires: Malonyl CoA-acyl carrier protein transacylase (EC 2.3.1.39)
H+ + Myristoyl-CoA + 1-tetradecanoyl-sn-glycerol 3-phosphate => CoA + 1,2-ditetradecanoyl-sn-glycerol 3-phosphate (rxn10212; conditional)
  requires: 1-acyl-sn-glycerol-3-phosphate acyltransferase (EC 2.3.1.51)
CTP + 1,2-ditetradecanoyl-sn-glycerol 3-phosphate => PPi + H+ + CDP-1,2-ditetradecanoylglycerol (rxn08307; conditional)
  requires: Phosphatidate cytidylyltransferase (EC 2.7.7.41)
Glycerol-3-phosphate + CDP-1,2-ditetradecanoylglycerol <=> CMP + Phosphatidylglycerophosphate ditetradecanoyl (rxn09109; conditional)
  requires: CDP-diacylglycerol--glycerol-3-phosphate 3-phosphatidyltransferase (EC 2.7.8.5)
CoA + H+ + Octodecanoyl-ACP <=> strcoa + ACP (rxn05459; conditional)
  requires: Acyl-ACP thioesterase
H+ + strcoa + 1-octadecanoyl-sn-glycerol 3-phosphate => CoA + 1,2-dioctadecanoyl-sn-glycerol 3-phosphate (rxn10213; conditional)
  requires: 1-acyl-sn-glycerol-3-phosphate acyltransferase (EC 2.3.1.51)
CTP + 1,2-dioctadecanoyl-sn-glycerol 3-phosphate => PPi + H+ + CDP-1,2-dioctadecanoylglycerol (rxn08311; conditional)
  requires: Phosphatidate cytidylyltransferase (EC 2.7.7.41)
Glycerol-3-phosphate + CDP-1,2-dioctadecanoylglycerol <=> CMP + Phosphatidylglycerophosphate dioctadecanoyl (rxn09113; conditional)
  requires: CDP-diacylglycerol--glycerol-3-phosphate 3-phosphatidyltransferase (EC 2.7.8.5)
hexadecanoyl-acp + Malonyl-acyl-carrierprotein- => CO2 + ACP + 3-Oxooctodecanoyl-ACP (rxn05460; conditional)
  requires: 3-oxoacyl-[acyl-carrier-protein] synthase, KASI (EC 2.3.1.41) OR 3-oxoacyl-[acyl-carrier-protein] synthase of FASI (EC 2.3.1.41) OR 3-oxoacyl-[acyl-carrier-protein] synthase II (EC 2.3.1.41) OR 3-oxoacyl-[acyl-carrier-protein] synthase, KASII (EC 2.3.1.179) OR 3-oxoacyl-(acyl carrier protein) synthase (EC 2.3.1.41) OR 3-oxoacyl-[ACP] synthase (EC 2.3.1.41) FabV like OR 3-oxoacyl-[ACP] synthase
NADPH + H+ + 3-Oxooctodecanoyl-ACP <=> NADP + 3-Hydroxyoctodecanoyl-ACP (rxn05461; conditional)
  requires: 3-oxoacyl-[acyl-carrier protein] reductase (EC 1.1.1.100) OR 3-oxoacyl-[acyl-carrier protein] reductase (EC 1.1.1.100), FadG OR 3-oxoacyl-[ACP] reductase (EC 1.1.1.100) OR 3-oxoacyl-[acyl-carrier-protein] reductase of FASI (EC 1.1.1.100) OR 3-oxoacyl reductase (EC 1.1.1.100) OR 3-oxoacyl-[acyl-carrier protein] reductase (EC 1.1.1.100) homolog OR 3-oxoacyl-[acyl-carrier protein] reductase paralog (EC 1.1.1.100) OR 3-oxoacyl-[acyl-carrier protein] reductase paralog (EC 1.1.1.100) in cluster with unspecified monosaccharide transporter
Phosphoenolpyruvate [cytosol] + D-Mannitol [extracellular] <=> Pyruvate [cytosol] + D-glucitol 6-phosphate [cytosol] (rxn05617; conditional)
  requires: PTS system, mannitol-specific IIA component (EC 2.7.1.69) AND Phosphocarrier protein of PTS system AND PTS system, mannitol-specific IIB component (EC 2.7.1.69) AND PTS system, mannitol-specific IIC component (EC 2.7.1.69) AND Phosphoenolpyruvate-protein phosphotransferase of PTS system (EC 2.7.3.9) AND PTS system, mannitol-specific IIB component (EC 2.7.1.197) AND PTS system, mannitol-specific cryptic IIB component (EC 2.7.1.69) AND PTS system, mannitol-specific IIC component AND PTS system, mannitol/fructose-specific IIA component (EC 2.7.1.69) AND PTS system, mannitol-specific cryptic IIA component (EC 2.7.1.197) AND PTS system, mannitol-specific IIA component AND PTS system, mannitol/fructose-specific enzyme II, B component AND PTS system, mannitol-specific IIABC component (EIIABC-Mtl) (Mannitol- permease IIABC component) (Phosphotransferase enzyme II, ABC component) (EC 2.7.1.69) AND PTS system, mannitol-specific cryptic IIA component (EC 2.7.1.69) AND PTS system, mannitol-specific IIA component (EC 2.7.1.197) AND PTS system, mannitol-specific cryptic IIC component (EC 2.7.1.69)
Pyruvate + L-Aspartate4-semialdehyde => 2 H2O + H+ + Dihydrodipicolinate (rxn01644; conditional)
  requires: 4-hydroxy-tetrahydrodipicolinate synthase (EC 4.3.3.7)
H+ + Dodecanoyl-ACP + 1-dodecanoyl-sn-glycerol 3-phosphate => ACP + 1,2-didodecanoyl-sn-glycerol 3-phosphate (rxn08083; conditional)
  requires: 1-acyl-sn-glycerol-3-phosphate acyltransferase (EC 2.3.1.51)
CTP + 1,2-didodecanoyl-sn-glycerol 3-phosphate => PPi + H+ + CDP-1,2-didodecanoylglycerol (rxn08306; conditional)
  requires: Phosphatidate cytidylyltransferase (EC 2.7.7.41)
Glycerol-3-phosphate + CDP-1,2-didodecanoylglycerol <=> CMP + Phosphatidylglycerophosphate didodecanoyl (rxn09108; conditional)
  requires: CDP-diacylglycerol--glycerol-3-phosphate 3-phosphatidyltransferase (EC 2.7.8.5)
H+ + Myristoyl-ACP + 1-tetradecanoyl-sn-glycerol 3-phosphate => ACP + 1,2-ditetradecanoyl-sn-glycerol 3-phosphate (rxn08084; conditional)
  requires: 1-acyl-sn-glycerol-3-phosphate acyltransferase (EC 2.3.1.51) OR Acyl-CoA:1-acyl-sn-glycerol-3-phosphate acyltransferase (EC 2.3.1.51)
H+ + Tetradecenoyl-ACP + 1-tetradec-7-enoyl-sn-glycerol 3-phosphate => ACP + 1,2-ditetradec-7-enoyl-sn-glycerol 3-phosphate (rxn08085; conditional)
  requires: 1-acyl-sn-glycerol-3-phosphate acyltransferase (EC 2.3.1.51)
CTP + 1,2-ditetradec-7-enoyl-sn-glycerol 3-phosphate => PPi + H+ + CDP-1,2-ditetradec-7-enoylglycerol (rxn08308; conditional)
  requires: Phosphatidate cytidylyltransferase (EC 2.7.7.41)
Glycerol-3-phosphate + CDP-1,2-ditetradec-7-enoylglycerol <=> CMP + Phosphatidylglycerophosphate ditetradec-7-enoyl (rxn09110; conditional)
  requires: CDP-diacylglycerol--glycerol-3-phosphate 3-phosphatidyltransferase (EC 2.7.8.5)
H+ + Palmitoyl-ACP + 1-hexadecanoyl-sn-glycerol 3-phosphate => ACP + 1,2-dihexadecanoyl-sn-glycerol 3-phosphate (rxn08086; conditional)
  requires: 1-acyl-sn-glycerol-3-phosphate acyltransferase (EC 2.3.1.51)
CTP + 1,2-dihexadecanoyl-sn-glycerol 3-phosphate => PPi + H+ + CDP-1,2-dihexadecanoylglycerol (rxn08309; conditional)
  requires: Phosphatidate cytidylyltransferase (EC 2.7.7.41)
Glycerol-3-phosphate + CDP-1,2-dihexadecanoylglycerol <=> CMP + Phosphatidylglycerophosphate dihexadecanoyl (rxn09111; conditional)
  requires: CDP-diacylglycerol--glycerol-3-phosphate 3-phosphatidyltransferase (EC 2.7.8.5)
H+ + Hexadecenoyl-ACP + 1-hexadec-9-enoyl-sn-glycerol 3-phosphate => ACP + 1,2-dihexadec-9-enoyl-sn-glycerol 3-phosphate (rxn08087; conditional)
  requires: 1-acyl-sn-glycerol-3-phosphate acyltransferase (EC 2.3.1.51)
CTP + 1,2-dihexadec-9-enoyl-sn-glycerol 3-phosphate => PPi + H+ + CDP-1,2-dihexadec-9-enoylglycerol (rxn08310; conditional)
  requires: Phosphatidate cytidylyltransferase (EC 2.7.7.41)
Glycerol-3-phosphate + CDP-1,2-dihexadec-9-enoylglycerol <=> CMP + Phosphatidylglycerophosphate dihexadec-9-enoyl (rxn09112; conditional)
  requires: CDP-diacylglycerol--glycerol-3-phosphate 3-phosphatidyltransferase (EC 2.7.8.5)
2 H+ + Octadecanoyl-ACP + 1-octadecanoyl-sn-glycerol 3-phosphate => ACP + 1,2-dioctadecanoyl-sn-glycerol 3-phosphate (rxn08088; conditional)
  requires: 1-acyl-sn-glycerol-3-phosphate acyltransferase (EC 2.3.1.51)
H+ + Octadecenoyl-ACP + 1-octadec-11-enoyl-sn-glycerol 3-phosphate => ACP + 1,2-dioctadec-11-enoyl-sn-glycerol 3-phosphate (rxn08089; conditional)
  requires: 1-acyl-sn-glycerol-3-phosphate acyltransferase (EC 2.3.1.51) OR Acyl-CoA:1-acyl-sn-glycerol-3-phosphate acyltransferase (EC 2.3.1.51)
CTP + 1,2-dioctadec-11-enoyl-sn-glycerol 3-phosphate => PPi + H+ + CDP-1,2-dioctadec-11-enoylglycerol (rxn08312; conditional)
  requires: Phosphatidate cytidylyltransferase (EC 2.7.7.41)
Glycerol-3-phosphate + CDP-1,2-dioctadec-11-enoylglycerol <=> CMP + Phosphatidylglycerophosphate dioctadec-11-enoyl (rxn09114; conditional)
  requires: CDP-diacylglycerol--glycerol-3-phosphate 3-phosphatidyltransferase (EC 2.7.8.5)
ADP-L-glycero-D-manno-heptose + heptosyl-kdo2-lipidA <=> ADP + heptosyl-heptosyl-kdo2-lipidA (rxn08711; conditional)
  requires: ADP-heptose--lipooligosaccharide heptosyltransferase II (EC 2.4.1.-) OR ADP-heptose--lipooligosaccharide heptosyltransferase II
L-Lactate + Ubiquinone-8 => Pyruvate + Ubiquinol-8 (rxn08792; conditional)
  requires: L-lactate dehydrogenase (EC 1.1.1.27) OR L-lactate dehydrogenase
H2O + Cystathionine => NH3 + Pyruvate + Homocysteine (rxn00950; conditional)
  requires: Cystathionine beta-lyase (EC 4.4.1.8) OR Cystathionine beta-lyase, type II (EC 4.4.1.8)
L-Lactate + Menaquinone 8 => Pyruvate + Menaquinol 8 (rxn08793; conditional)
  requires: L-lactate dehydrogenase (EC 1.1.1.27) OR L-lactate dehydrogenase
Fumarate + Menaquinol 8 <=> Succinate + Menaquinone 8 (rxn08527; conditional)
  requires: (Succinate dehydrogenase hydrophobic membrane anchor protein AND Succinate dehydrogenase iron-sulfur protein (EC 1.3.99.1) AND Succinate dehydrogenase cytochrome b-556 subunit AND Succinate dehydrogenase cytochrome b558 subunit AND Succinate dehydrogenase flavoprotein subunit (EC 1.3.99.1)) OR (Fumarate reductase subunit C AND Fumarate reductase flavoprotein subunit (EC 1.3.99.1) AND Fumarate reductase subunit D)
Succinate + Ubiquinone-8 => Fumarate + Ubiquinol-8 (rxn09272; conditional)
  requires: (Succinate dehydrogenase cytochrome b-556 subunit AND Succinate dehydrogenase hydrophobic membrane anchor protein AND Succinate dehydrogenase cytochrome b558 subunit AND Succinate dehydrogenase cytochrome b subunit AND Succinate dehydrogenase iron-sulfur protein (EC 1.3.99.1) AND Succinate dehydrogenase iron-sulfur protein (EC 1.3.5.1) AND Succinate dehydrogenase flavoprotein subunit (EC 1.3.5.1) AND Succinate dehydrogenase flavoprotein subunit (EC 1.3.99.1)) OR (Fumarate reductase flavoprotein subunit (EC 1.3.99.1) AND Fumarate reductase subunit D AND Fumarate reductase subunit C AND Fumarate reductase iron-sulfur protein (EC 1.3.5.4) AND Fumarate reductase flavoprotein subunit (EC 1.3.5.4)) OR Putative succinate dehydrogenase subunit OR succinate dehydrogenase, membrane subunit, putative
Acetyl-CoA + dTDP-4-amino-4,6-dideoxy-D-glucose => CoA + H+ + dTDP-4-acetamido-4,6-dideoxy-D-galactose (rxn09289; conditional)
  requires: Lipopolysaccharide biosynthesis protein RffC
H2O2 + trdrd => 2 H2O + trdox (rxn09296; conditional)
  requires: Peroxiredoxin, Bcp-type (EC 1.11.1.15) OR Thiol peroxidase, Bcp-type (EC 1.11.1.15)
H+ + dATP + GMP <=> GDP + dADP (rxn09562; conditional)
  requires: Guanylate kinase (EC 2.7.4.8)
2 H2O + Arabinan => 3 L-Arabinose (rxn09988; conditional)
  requires: Alpha-N-arabinofuranosidase (EC 3.2.1.55) OR Alpha-N-arabinofuranosidase 2 (EC 3.2.1.55)
H2O [cytosol] + ATP [cytosol] + L-Arabinose [extracellular] => ADP [cytosol] + Phosphate [cytosol] + H+ [cytosol] + L-Arabinose [cytosol] (rxn05173; conditional)
  requires: Multiple sugar ABC transporter, substrate-binding protein AND Multiple sugar ABC transporter, membrane-spanning permease protein MsmG AND Multiple sugar ABC transporter, membrane-spanning permease protein MsmF AND L-arabinose transport ATP-binding protein AraG (TC 3.A.1.2.2) AND Alpha-arabinosides ABC transport system, permease protein AraN AND Alpha-arabinosides ABC transport system, permease protein 1 AND L-arabinose ABC transporter, permease protein AraH AND L-arabinose ABC transporter, ATP-binding protein AraG AND Alpha-arabinosides ABC transport system, permease protein 2 AND L-arabinose-binding periplasmic protein precursor AraF (TC 3.A.1.2.2) AND L-arabinose ABC transporter, substrate-binding protein AraF AND Multiple sugar ABC transporter, ATP-binding protein AND L-arabinose transport system permease protein (TC 3.A.1.2.2)
H+ [extracellular] + L-Arabinose [extracellular] <=> H+ [cytosol] + L-Arabinose [cytosol] (rxn05500; conditional)
  requires: Arabinose-proton symporter OR low-affinity L-arabinose transport system proton symport protein
0.5 O2 + Phosphate + H+ + Glycolaldehyde + Toxopyrimidine => H2O + AIR (rxn09997; conditional)
AMP + Triphosphate <=> ADP + PPi (rxn10052; conditional)
  requires: Adenylate kinase (EC 2.7.4.3)
NAD + TTP => NADP + H+ + dTDP (rxn10060; conditional)
  requires: NAD kinase (EC 2.7.1.23)
FADH2 + Ubiquinone-8 => FAD + H+ + Ubiquinol-8 (rxn10126; conditional)
  requires: Succinate dehydrogenase hydrophobic membrane anchor protein AND Succinate dehydrogenase iron-sulfur protein (EC 1.3.99.1) AND Succinate dehydrogenase cytochrome b-556 subunit AND Succinate dehydrogenase cytochrome b558 subunit AND Succinate dehydrogenase flavoprotein subunit (EC 1.3.99.1)
Prenol-45n teichoic acid-glucose substituted + Peptidoglycan polymer (n-1 subunits) <=> H+ + Undecaprenylphosphate + glycerol teichoic acid (n=45), linked, glucose substituted (rxn10195; conditional)
  requires: Teichoic acid export ATP-binding protein TagH (EC 3.6.3.40) AND Teichoic acid translocation permease protein TagG
UDP-N-acetylglucosamine + Undecaprenylphosphate <=> UMP + Undecaprenyl diphospho N-acetyl-glucosamine (rxn08040; conditional)
  requires: Undecaprenyl-phosphate N-acetylglucosaminyl 1-phosphate transferase (EC 2.7.8.-) OR Undecaprenyl-phosphate alpha-N-acetylglucosaminyl 1-phosphate transferase (EC 2.7.8.33) OR Decaprenyl-phosphate N-acetylglucosaminephosphotransferase (EC 2.7.8.35)
UDP-N-acetyl-D-mannosamine + Undecaprenyl diphospho N-acetyl-glucosamine <=> UDP + N-Acetyl-beta-D-mannosaminyl-1,4-N-acetyl-D- glucosaminyldiphosphoundecaprenol (rxn03852; conditional)
  requires: N-acetylmannosaminyltransferase (EC 2.4.1.187)
45 CDPglycerol + N-Acetyl-beta-D-mannosaminyl-1,4-N-acetyl-D- glucosaminyldiphosphoundecaprenol <=> 45 CMP + 45 H+ + Prenol-45n teichoic acid (rxn10192; conditional)
  requires: CDP-glycerol:poly(glycerophosphate) glycerophosphotransferase (EC 2.7.8.12) AND CDP-glycerol: N-acetyl-beta-D-mannosaminyl-1,4-N-acetyl-D-glucosaminyldiphosphoundecaprenyl glycerophosphotransferase
Prenol-45n teichoic acid + Peptidoglycan polymer (n-1 subunits) <=> H+ + Undecaprenylphosphate + glycerol teichoic acid (n=45), linked, unsubstituted (rxn10194; conditional)
  requires: Teichoic acid export ATP-binding protein TagH (EC 3.6.3.40) AND Teichoic acid translocation permease protein TagG
Prenol-45n teichoic acid-alanine substituted + Peptidoglycan polymer (n-1 subunits) <=> H+ + Undecaprenylphosphate + glycerol teichoic acid (n=45), linked, D-ala substituted (rxn10196; conditional)
  requires: Teichoic acid export ATP-binding protein TagH (EC 3.6.3.40) AND Teichoic acid translocation permease protein TagG
Palmitoyl-CoA + 1-hexadecanoyl-sn-glycerol 3-phosphate => CoA + 1,2-dihexadecanoyl-sn-glycerol 3-phosphate (rxn10211; conditional)
  requires: 1-acyl-sn-glycerol-3-phosphate acyltransferase (EC 2.3.1.51)